Data on one enzyme class from the literature (BRENDA) (part 4 of 8)
Reaction: acyl-CoA + sn-glycerol 3-phosphate = CoA + 1-acyl-sn-glycerol 3-phosphate

Lewin, T.M.; Schwerbrock, N.M.; Lee, D.P.; Coleman, R.A. Identification of a new glycerol-3-phosphate acyltransferase isoenzyme, mtGPAT2, in mitochondria (2004), J. Biol. Chem., 279, 13488-13495.
Organisms: Mus musculus
Reaction and mechanism: an acyl-CoA + sn-glycerol 3-phosphate = CoA + a 1-acyl-sn-glycerol 3-phosphate (the active site is composed of homology regions I-IV)
Natural substrates and products: acyl-CoA + sn-glycerol 3-phosphate -> CoA + 1-acyl-sn-glycerol 3-phosphate (enzyme catalyzes the initial and rate-limiting step of glycerolipid synthesis with long-chain acyl-CoAs)
Substrates and products: acyl-CoA + sn-glycerol 3-phosphate -> CoA + 1-acyl-sn-glycerol 3-phosphate; the mitochondrial and microsomal isozymes show different substrate specificity; oleoyl-CoA + sn-glycerol 3-phosphate -> CoA + 1-oleoyl-sn-glycerol 3-phosphate; palmitoyl-CoA + sn-glycerol 3-phosphate -> CoA + 1-palmitoyl-sn-glycerol 3-phosphate (preferred substrate of isozyme mtGPAT1, not of isozyme mtGPAT2)
Metals and ions: DTT; Mg2+ (best at 4 mM MgCl2); NaF (activates)
Activators (+): acetone (activates isozyme mtGPAT1, no activation of isozyme mtGPAT2); Polymyxin B (activates isozyme mtGPAT1)
Inhibitors (-): CaCl2 (33% inhibition of isozyme mtGPAT1, 70% inhibition of isozyme mtGPAT2); dihydroxyacetonephosphate (competitive inhibition of isozyme mtGPAT2, no inhibition of isozyme mtGPAT1); lysophosphatidic acid (product inhibition, all isozymes); no inhibition by malonyl-CoA, substrate inhibition by acyl-CoAs at concentrations above 0.075 mM; NEM (inactivation of isozyme mtGPAT2 and the microsomal isozyme); Polymyxin B (inhibitis isozyme mtGPAT2 and the microsomal isozyme)
Ki: 0.545 mM for dihydroxyacetonephosphate (pH 7.5, 22°C, isozyme mtGPAT2)
KM: 0.14 mM for sn-glycerol 3-phosphate (pH 7.5, 22°C, microsomal isozyme); 0.3 mM for sn-glycerol 3-phosphate (pH 7.5, 22°C, isozyme mtGPAT1-knockout-mice mitochondria); 0.4 mM for sn-glycerol 3-phosphate (pH 7.5, 22°C, wild-type mitochondria)
Localisation: endoplasmic reticulum membrane (microsomal isozyme); mitochondrion (2 isozymes in mitochondria, mitochondrial isozymes mtGPAT1 and mtGPAT2)
Source tissue: liver
Variants: construction of isozyme mtGPAT1-knockout mice
pH optimum: 7-7.5
Temperature optimum: 22 °C (assay at room temperature)
Thermal stability: isozyme mtGPAT2 is temperature-sensitive; 40.5 °C (half-life of microsomal isozyme is 7 min, loss of 80% activity of isozyme mtGPAT2 after 4 min)
Cloning: elimination of isozyme mtGPAT1 in knockout mice
Purification: isozymes partially by preparation of subcellular fractions

Roy, A.; Guha, N.; Veras, I.D.; Chakraborty, S.; Haldar, D. Stimulation of rat liver mitochondrial sn-glycerol-3-phosphate acyltransferase by polymyxin B via enhanced extraction of lysophosphatidic acid (2003), Lipids, 38, 965-972.
Organisms: Rattus norvegicus
Natural substrates and products: acyl-CoA + sn-glycerol 3-phosphate -> CoA + 1-acyl-sn-glycerol 3-phosphate (the enzyme catalyzes the first and committed step in the synthesis of glycerophospholipids and triacylglycerol from sn-glycerol-3-phosphate)
Substrates and products: palmitoyl-CoA + sn-glycerol 3-phosphate -> CoA + 1-palmitoyl-sn-glycerol 3-phosphate (product: i.e. lysophosphatidic acid)
Metals and ions: Mg2+ (activates in presence of polymyxin)
Activators (+): Polymyxin B (antibiotic, reversible binding, stimulation via enhanced extraction of lysophosphatidic acid, maximal at 60%, the acyl side group does not play a role in stimulation, addition of bovine serum albumin is highly required for stimulation, in absence of bovine serum albumin the antibiotic is slightly inhibitory, addition of Mg2+ enhances the stimulation); spermidine (activates about 3.5fold in presence of 0.1 mg/ml bovine serum albumin); spermine (activates about 3fold in presence of 0.1 mg/ml bovine serum albumin)
Inhibitors (-): Polymyxin B (in absence of BSA the antibiotic is slightly inhibitory); spermidine (inhibits slightly in absence of bovine serum albumin); spermine (inhibits slightly in absence of bovine serum albumin)
Specific activity: 0.0027 µmol/min/mg (about, enzyme in presence of 10 mM MgCl2 and 0.1 mg/ml polymyxin)
Localisation: endoplasmic reticulum; mitochondrial outer membrane
Source tissue: liver
pH optimum: 7.5 (assay at)
Temperature optimum: 37 °C (assay at)

Zufferey, R.; Mamoun, C.B. The initial step of glycerolipid metabolism in Leishmania major promastigotes involves a single glycerol-3-phosphate acyltransferase enzyme important for the synthesis of triacylglycerol but not essential for virulence (2005), Mol. Microbiol., 56, 800-810.
Organisms: Leishmania major
Natural substrates and products: enzyme important for the synthesis of triacylglycerol but not essential for virulence; palmitoyl-CoA + sn-glycerol 3-phosphate -> CoA + 1-palmitoyl-sn-glycerol 3-phosphate
Substrates and products: arachidoyl-CoA + sn-glycerol 3-phosphate -> CoA + 1-arachidoyl-sn-glycerol 3-phosphate; lauroyl-CoA + sn-glycerol 3-phosphate -> CoA + 1-lauroyl-sn-glycerol 3-phosphate; linoleoyl-CoA + sn-glycerol 3-phosphate -> CoA + 1-linoleoyl-sn-glycerol 3-phosphate (high activity); myristoyl-CoA + sn-glycerol 3-phosphate -> CoA + 1-myristoyl-sn-glycerol 3-phosphate; oleoyl-CoA + sn-glycerol 3-phosphate -> CoA + 1-oleoyl-sn-glycerol 3-phosphate (high activity); palmitoleoyl-CoA + sn-glycerol 3-phosphate -> CoA + 1-palmitoleoyl-sn-glycerol 3-phosphate (high activity); palmitoyl-CoA + sn-glycerol 3-phosphate -> CoA + 1-palmitoyl-sn-glycerol 3-phosphate (high activity); stearoyl-CoA + sn-glycerol 3-phosphate -> CoA + 1-stearoyl-sn-glycerol 3-phosphate (high activity)
Metals and ions: DTT; Mg2+
KM: kinetics, cell extract; 0.69 mM for sn-glycerol 3-phosphate (pH 7.5, 26°C, recombinant enzyme in cell extracts of enzyme-deficient yeast mutant cells strain BYL118); 2.08 mM for sn-glycerol 3-phosphate (pH 7.5, 26°C, wild-type enzyme in cell extracts of promastigote)
Localisation: membrane
Source tissue: high enzyme activity during the exponential growth phase of the parasite, but low during stationary phase; promastigote
Variants: construction of an enzyme deletion mutant, which is inactive in enzyme activity and highly reduced in triacylglycerol synthesis, but not in other lipid or virulence factor synthesis, overview
Subunits: x * 75000, recombinant enzyme, SDS-PAGE
Molecular weight: 75000 Da (x * 75000, recombinant enzyme, SDS-PAGE)
pH optimum: 7.5 (assay at)
Temperature optimum: 26 °C (assay at)
Cloning: DNA and amino acid sequence determination and analysis, full functional complementation by expression of His6-tagged enzyme in an enzyme-deficient yeast mutant strain BYL118, the recombinant enzyme shows a slightly altered substrate specificity, overview

Kump, D.S.; Laye, M.J.; Booth, F.W. Increased mitochondrial glycerol-3-phosphate acyltransferase protein and enzyme activity in rat epididymal fat upon cessation of wheel running (2006), Am. J. Physiol. Endocrinol. Metab., 290, E480-E489.
Organisms: Rattus norvegicus
Substrates and products: palmitoyl-CoA + sn-glycerol 3-phosphate -> CoA + 1-palmitoyl-sn-glycerol 3-phosphate
Localisation: mitochondrion
Source tissue: adipose (epididymal fat, increased activity upon cessation of wheel running. Increase in mtGPAT protein might contribute to the overshoot in triacylglycerol synthesis); epididymis (epididymal fat, increased activity upon cessation of wheel running. Increase in mtGPAT protein might contribute to the overshoot in triacylglycerol synthesis)

Pellon-Maison, M.; Coleman, R.A.; Gonzalez-Baro, M.R. The C-terminal region of mitochondrial glycerol-3-phosphate acyltransferase-1 interacts with the active site region and is required for activity (2006), Arch. Biochem. Biophys., 450, 157-166.
Organisms: Rattus norvegicus
Substrates and products: palmitoyl-CoA + sn-glycerol 3-phosphate -> CoA + 1-palmitoyl-sn-glycerol 3-phosphate
Localisation: mitochondrial membrane (mtGPAT1 has two transmembrane domains (TMDs) (aa 472493 and aa 576592) with both the N- and C-termini facing the cytosol and a loop (aa 494575) facing the intermembrane space)
Variants: truncation of the C-terminal domain and characterization of the properties of the resulting mutants expressed in CHO cells. Although the mutants are overexpressed, none of them confers GPAT activity. The loss of activity is not due to the miss-targeting of the proteins. The C-terminal domain is necessary for mtGPAT1 activity, and probably contributes to catalysis or substrate binding
Cloning: mutant enzymes expressed in CHO cells

Collison, L.M.; Kannan, L.; Onorato, T.M.; Knudsen, J.; Haldar, D.; Jolly, C.A. Aging reduces glycerol-3-phosphate acyltransferase activity in activated rat splenic T-lymphocytes (2005), Biochim. Biophys. Acta, 1687, 164-172.
Organisms: Rattus norvegicus
Source tissue: T-lymphocyte (aging reduces glycerol-3-phosphate acyltransferase activity in activated rat splenic T-lymphocytes)
Post-translational modification: phosphoprotein (phosphorylation may be involved in increased mitochondrial GPAT activity in stimulated T-lymphocytes)

Collison, L.W.; Jolly, C.A. Phosphorylation regulates mitochondrial glycerol-3-phosphate-1 acyltransferase activity in T-lymphocytes (2006), Biochim. Biophys. Acta, 1761, 129-139.
Organisms: Rattus norvegicus
Localisation: mitochondrion (isoforms mtGPAT1 and mtGPAT2)
Source tissue: T-lymphocyte (decreased mtGPAT activity in aged T-lymphocytes)
Post-translational modification: phosphoprotein (direct phosphorylation of mrGPAT1 in yound T-lymphocytes)

Linden, D.; William-Olsson, L.; Ahnmark, A.; Ekroos, K.; Hallberg, C.; Sjoegren, H.P.; Becker, B.; Svensson, L.; Clapham, J.C.; Oscarsson, J.; Schreyer, S. Liver-directed overexpression of mitochondrial glycerol-3-phosphate acyltransferase results in hepatic steatosis, increased triacylglycerol secretion and reduced fatty acid oxidation (2006), FASEB J., 20, 434-443.
Organisms: Mus musculus
Localisation: mitochondrion
Source tissue: liver (hypothesis: increased hepatic mtGPAT activity associated with obesity and insulin resistance contributes to increased triacylglycerol biosynthesis and inhibition of fatty acid oxidation, responses that would promote hepatic steatosis and dyslipidemia)
Cloning: mice are transduced with adenoviruses expressing either murine mtGPAT or a catalytically inactive variant of the enzyme. Overexpressing mtGPAT results in massive 12- and 7-fold accumulation of liver triacylglycerol and diacylglycerol

Hammond, L.E.; Neschen, S.; Romanelli, A.J.; Cline, G.W.; Ilkayeva, O.R.; Shulman, G.I.; Muoio, D.M.; Coleman, R.A. Mitochondrial glycerol-3-phosphate acyltransferase-1 is essential in liver for the metabolism of excess acyl-CoAs (2005), J. Biol. Chem., 280, 25629-25636.
Organisms: Mus musculus
Natural substrates and products: mtGPAT1 is essential for normal acyl-CoA metabolism: The absence of hepatic mtGPAT1 results in the partitioning of fatty acids away from triacylglycerol synthesis and toward oxidation and ketogenesis
Localisation: mitochondrion
Source tissue: liver (mitochondrial glycerol-3-phosphate acyltransferase-1 is essential in liver for the metabolism of excess acyl-CoAs)

Nagle, C.A.; An, J.; Shiota, M.; Torres, T.P.; Cline, G.W.; Liu, Z.X.; Wang, S.; Catlin, R.L.; Shulman, G.I.; Newgard, C.B.; Coleman, R.A. Hepatic overexpression of glycerol-sn-3-phosphate acyltransferase 1 in rats causes insulin resistance (2007), J. Biol. Chem., 282, 14807-14815.
Organisms: Rattus norvegicus
Natural substrates and products: acyl-CoA + sn-glycerol 3-phosphate -> CoA + 1-acyl-sn-glycerol 3-phosphate
Substrates and products: fatty acyl-CoA + glycerol-3-phosphate -> CoA + lysophosphatidic acid
Specific activity: 0.0003 µmol/min/mg (activity in rat liver membranes after inhibiting endoplasmic reticulum GPAT with N-ethylmaleimide, rats are treated with Ad-EGFP); 0.00083 µmol/min/mg (activity in rat liver membranes after inhibiting endoplasmic reticulum GPAT with N-ethylmaleimide, rats are treated with Ad-GPAT1)
Source tissue: liver; liver (hepatic overexpression of glycerol-sn-3-phosphate acyltransferase 1 in rats causes insulin resistance); muscle
pH optimum: 7.5 (activity assay)
Temperature optimum: 20 °C (activity assay at room temperature)
Cloning: hepatic overexpression of the enzyme with an adenoviral construct; recombinant GPAT1-FLAG adenovirus and Ad-EGFP are constructed
Application: medicine (major finding of the study is that overexpressing GPAT in liver causes hepatic steatosis and hepatic insulin resistance in the absence of obesity or high-fat feeding)

Cao, J.; Li, J.L.; Li, D.; Tobin, J.F.; Gimeno, R.E. Molecular identification of microsomal acyl-CoA:glycerol-3-phosphate acyltransferase, a key enzyme in de novo triacylglycerol synthesis (2006), Proc. Natl. Acad. Sci. USA, 103, 19695-19700.
Organisms: Homo sapiens, Mus musculus
Natural substrates and products: acyl-CoA + sn-glycerol 3-phosphate -> CoA + 1-acyl-sn-glycerol 3-phosphate (key enzyme in de novo triacylglycerol synthesis) [Mus musculus, Homo sapiens]
Substrates and products: lauroyl-CoA + sn-glycerol 3-phosphate -> CoA + 1-lauroyl-sn-glycerol 3-phosphate [Mus musculus, Homo sapiens]
Localisation: endoplasmic reticulum [Mus musculus, Homo sapiens]
Source tissue: adipocyte (GPAT3 mRNA is dramatically upregulated during adipocyte differentiation) [Mus musculus, Homo sapiens]; adipose tissue [Homo sapiens]; brown adipose tissue [Mus musculus]; colon [Mus musculus]; heart [Mus musculus, Homo sapiens]; kidney [Mus musculus, Homo sapiens]; lung [Homo sapiens]; skeletal muscle [Homo sapiens]; small intestine [Mus musculus]; testis [Homo sapiens]; thyroid gland [Homo sapiens]
Cloning: GPAT3 is localized to the endoplasmic reticulum when overexpressed in COS-7 cells [Mus musculus, Homo sapiens]
Application: medicine (GPAT3 may be useful as a target for the treatment of obesity) [Mus musculus, Homo sapiens]

Wang, S.; Lee, D.P.; Gong, N.; Schwerbrock, N.M.; Mashek, D.G.; Gonzalez-Baro, M.R.; Stapleton, C.; Li, L.O.; Lewin, T.M.; Coleman, R.A. Cloning and functional characterization of a novel mitochondrial N-ethylmaleimide-sensitive glycerol-3-phosphate acyltransferase (GPAT2) (2007), Arch. Biochem. Biophys., 465, 347-358.
Organisms: Mus musculus
Natural substrates and products: acyl-CoA + sn-glycerol 3-phosphate -> CoA + 1-acyl-sn-glycerol 3-phosphate
Inhibitors (-): N-ethylmaleimide
Specific activity: 0.0002 µmol/min/mg (with empty pcDNA3.1 vector transfected COS-7 cells, N-ethylmaleimide resistant); 0.0003 µmol/min/mg (control, untransfected COS-7 cells, N-ethylmaleimide resistant); 0.0003 µmol/min/mg (with pcDNA3.1-GPAT2 transfected COS-7 cells, N-ethylmaleimide resistant); 0.0012 µmol/min/mg (HEK293 cells); 0.00149 µmol/min/mg (transfected HEK293 cells, 18 h after transfection); 0.00188 µmol/min/mg (transfected HEK293 cells, 36 h after transfection); 0.003 µmol/min/mg (with empty pcDNA3.1 vector transfected COS-7 cells, N-ethylmaleimide sensitive); 0.0032 µmol/min/mg (with empty pcDNA3.1 vector transfected COS-7 cells, total); 0.0033 µmol/min/mg (control, untransfected COS-7 cells, N-ethylmaleimide sensitive); 0.0035 µmol/min/mg (control, untransfected COS-7 cells, total); 0.0042 µmol/min/mg (with pcDNA3.1-GPAT2 transfected COS-7 cells, N-ethylmaleimide sensitive); 0.0044 µmol/min/mg (with pcDNA3.1-GPAT2 transfected COS-7 cells, total)
Localisation: membrane; mitochondrion
Source tissue: brown adipose tissue; liver; testis
Molecular weight: 88800 Da (calculated molecular mass)
pH optimum: 7.5 (activity assay)
Temperature optimum: 37 °C (activity assay)
Cloning: PCR amplified mouse testis cDNA is cloned into the TOPO vector and subsequently subcloned into pcDNA3.1 for transient transfection of COS-7 and HEK293 cells
Purification: to determine the translated size of GPAT2, in vitro transcription and translation is performed

Aneja, K.K.; Guha, P.; Shilpi, R.Y.; Chakraborty, S.; Schramm, L.M.; Haldar, D. The presence of distal and proximal promoters for rat mitochondrial glycerol-3-phosphate acyltransferase (2008), Arch. Biochem. Biophys., 470, 35-43.
Organisms: Rattus norvegicus
Natural substrates and products: acyl-CoA + sn-glycerol 3-phosphate -> CoA + 1-acyl-sn-glycerol 3-phosphate
Localisation: mitochondrial outer membrane; mitochondrion
Source tissue: liver
Cloning: the promotor regions, distal and proximal, are cloned into the promotorless mammalian expression vector pGL3-basic that contains firefly luciferase as the reporter gene
Purification: mitochondria are isolated from rat liver by differential centrifugation
Application: medicine (it has been implicated as one of the enzymes that can play a role in obesity and diabetes)

Yazdi, M.; Ahnmark, A.; William-Olsson, L.; Snaith, M.; Turner, N.; Osla, F.; Wedin, M.; Asztely, A.K.; Elmgren, A.; Bohlooly-Y, M.; Schreyer, S.; Linden, D. The role of mitochondrial glycerol-3-phosphate acyltransferase-1 in regulating lipid and glucose homeostasis in high-fat diet fed mice (2008), Biochem. Biophys. Res. Commun., 369, 1065-1070.
Organisms: Mus musculus
Natural substrates and products: acyl-CoA + sn-glycerol 3-phosphate -> CoA + 1-acyl-sn-glycerol 3-phosphate
Inhibitors (-): N-ethylmaleimide
Localisation: mitochondrion
Source tissue: liver
Application: medicine (GPAT1 is not an essential enzyme in hepatic triacylglycerol synthesis and GPAT1-deficiency does not protect against high-fat diet-induced obesity or glucose intolerance and does not increase whole body energy expenditure)

Pellon-Maison, M.; Montanaro, M.A.; Coleman, R.A.; Gonzalez-Baro, M.R. Mitochondrial glycerol-3-P acyltransferase 1 is most active in outer mitochondrial membrane but not in mitochondrial associated vesicles (MAV) (2007), Biochim. Biophys. Acta, 1771, 830-838.
Organisms: Rattus norvegicus
Natural substrates and products: acyl-CoA + sn-glycerol 3-phosphate -> CoA + 1-acyl-sn-glycerol 3-phosphate
Specific activity: 0.00016 µmol/min/mg (contact sites obtained from mitochondria, subfraction of crude mitochondria); 0.00065 µmol/min/mg (crude mitochondria); 0.00065 µmol/min/mg (inner mitochondrial membrane, subfraction of crude mitochondria); 0.0009 µmol/min/mg (inner mitochondrial membrane, subfraction of pure mitochondria); 0.0011 µmol/min/mg (pure mitochondria); 0.00148 µmol/min/mg (pure mitochondria, mitochondrial associated vesicle fraction); 0.0016 µmol/min/mg (outer mitochondrial membrane, subfraction of crude mitochondria); 0.0029 µmol/min/mg (contact sites obtained from mitochondria, subfraction of pure mitochondria); 0.0031 µmol/min/mg (outer mitochondrial membrane, subfraction of pure mitochondria)
Localisation: mitochondrial outer membrane; mitochondrion
Source tissue: liver
Molecular weight: 92000 Da (determined by SDS-PAGE and Western Blot analysis)
pH optimum: 7.4 (activity assasy)
Temperature optimum: 37 °C (activity assasy)
Cloning: into the pGEM12zf+ vector
Purification: mitochondria and submitochondrial fractions are purified by gradient centrifugation, radiolabeled GPAT1 is synthesized by an in vitro transcription-translation system

Lewin, T.M.; de Jong, H.; Schwerbrock, N.J.; Hammond, L.E.; Watkins, S.M.; Combs, T.P.; Coleman, R.A. Mice deficient in mitochondrial glycerol-3-phosphate acyltransferase-1 have diminished myocardial triacylglycerol accumulation during lipogenic diet and altered phospholipid fatty acid composition (2008), Biochim. Biophys. Acta, 1781, 352-358.
Organisms: Mus musculus
Natural substrates and products: acyl-CoA + sn-glycerol 3-phosphate -> CoA + 1-acyl-sn-glycerol 3-phosphate (acylation of sn-glycerol 3-phosphate with longchain acyl-CoA)
Inhibitors (-): N-ethylmaleimide (only N-ethylmaleimide sensitive isoform)
Specific activity: 0.00013 µmol/min/mg (in hearts from wild-type mice, N-ethylmaleimide resistant GPAT activity, 27% of the total activity); 0.00025 µmol/min/mg (in hearts from wild-type mice, mitochondrial fraction, N-ethylmaleimide resistant GPAT activity, 43% of the total activity); 0.00047 µmol/min/mg (in hearts from wild-type mice, total activity); 0.00057 µmol/min/mg (in hearts from wild-type mice, mitochondrial fraction, total activity)
Localisation: mitochondrial outer membrane (heart); mitochondrion (heart)
Source tissue: heart; liver
pH optimum: 7.5 (activity assay)
Temperature optimum: 20 °C (activity assay at room temperature)

Hammond, L.E.; Albright, C.D.; He, L.; Rusyn, I.; Watkins, S.M.; Doughman, S.D.; Lemasters, J.J.; Coleman, R.A. Increased oxidative stress is associated with balanced increases in hepatocyte apoptosis and proliferation in glycerol-3-phosphate acyltransferase-1 deficient mice (2007), Exp. Mol. Pathol., 82, 210-219.
Organisms: Mus musculus
Natural substrates and products: acyl-CoA + sn-glycerol 3-phosphate -> CoA + 1-acyl-sn-glycerol 3-phosphate
Substrates and products: fatty acyl-CoA + glycerol-3-phosphate -> CoA + lysophosphatidic acid (long-chain fatty acyl-CoA)
Activators (+): Insulin (Gpat1 is upregulated by insulin); SREBP-1 (Gpat1 is upregulated by SREBP-1)
Inhibitors (-): AMP-activated protein kinase (AMP-activated protein kinase reciprocally regulates GPAT1)
Localisation: mitochondrial outer membrane; mitochondrion
Source tissue: liver
Purification: liver mitochondria are prepared
Application: medicine (Gpat1-/- mouse may be a useful model in which to study novel relationships between hepatic mitochondrial dysfunction, oxidative stress, apoptosis, proliferation, and cancer susceptibility)

Chen, Y.Q.; Kuo, M.S.; Li, S.; Bui, H.H.; Peake, D.A.; Sanders, P.E.; Thibodeaux, S.J.; Chu, S.; Qian, Y.W.; Zhao, Y.; Bredt, D.S.; Moller, D.E.; Konrad, R.J.; Beigneux, A.P.; Young, S.G.; Cao, G. AGPAT6 is a novel microsomal glycerol-3-phosphate acyltransferase (2008), J. Biol. Chem., 283, 10048-10057.
Organisms: Homo sapiens
Natural substrates and products: acyl-CoA + sn-glycerol 3-phosphate -> CoA + 1-acyl-sn-glycerol 3-phosphate
Substrates and products: fatty acyl-CoA + glycerol-3-phosphate -> CoA + lysophosphatidic acid; lauroyl-CoA + glycerol-3-phosphate -> CoA + 1-lauroyl-sn-glycerol 3-phosphate; linoleoyl-CoA + glycerol-3-phosphate -> CoA + 1-linoleoyl-sn-glycerol 3-phosphate; oleoyl-CoA + glycerol-3-phosphate -> CoA + 1-oleoyl-sn-glycerol 3-phosphate; palmitoyl-CoA + glycerol-3-phosphate -> CoA + 1-palmitoyl-sn-glycerol 3-phosphate
Inhibitors (-): N-ethylmaleimide
Localisation: endoplasmic reticulum; membrane; microsome
Source tissue: HEK-293 cell
Molecular weight: 48000 Da (determined by SDS-PAGE and Western Blot analysis)
pH optimum: 7.5 (activity assay)
Temperature optimum: 20 °C (activity assay at room temperature)
Cloning: into the mammalian expression vector p3xFLAG-CMV-14 for transfection of HEK-293 cells
Purification: by anti-FLAG M2 affinity chromatography

Yan, K.; Chen, N.; Qu, Y.Y.; Dong, X.C.; Meng, Q.W.; Zhao, S.J. Overexpression of sweet pepper glycerol-3-phosphate acyltransferase gene enhanced thermotolerance of photosynthetic apparatus in transgenic tobacco (2008), J. Integr. Plant Biol., 50, 613-621.
Organisms: Capsicum annuum
Natural substrates and products: acyl-CoA + sn-glycerol 3-phosphate -> CoA + 1-acyl-sn-glycerol 3-phosphate
Substrates and products: acyl-[acyl-carrier protein] + sn-glycerol 3-phosphate -> [acyl-carrier protein] + 1-acyl-sn-glycerol 3-phosphate
Cloning: a full length cDNA of the GPAT gene is subcloned into the expression vector pBI121, the gene is introduced into the tobacco, NC89, by Agrobacterium-mediated leaf disk transformation

Gimeno, R.E.; Cao, J. Thematic review series: glycerolipids. Mammalian glycerol-3-phosphate acyltransferases: new genes for an old activity (2008), J. Lipid Res., 49, 2079-2088.
Organisms: Mammalia
Natural substrates and products: acyl-CoA + sn-glycerol 3-phosphate -> CoA + 1-acyl-sn-glycerol 3-phosphate
Substrates and products: acyl-CoA + glycerol-3-phosphate -> CoA + lysophosphatidic acid; fatty acyl-CoA + glycerol-3-phosphate -> CoA + lysophosphatidic acid
Inhibitors (-): N-ethylmaleimide
Localisation: endoplasmic reticulum; membrane; mitochondrion
Molecular weight: 50000 Da; 90000 Da

Nagle, C.A.; Vergnes, L.; Dejong, H.; Wang, S.; Lewin, T.M.; Reue, K.; Coleman, R.A. Identification of a novel sn-glycerol-3-phosphate acyltransferase isoform, GPAT4, as the enzyme deficient in Agpat6-/- mice (2008), J. Lipid Res., 49, 823-831.
Organisms: Mus musculus
Natural substrates and products: acyl-CoA + sn-glycerol 3-phosphate -> CoA + 1-acyl-sn-glycerol 3-phosphate
Substrates and products: fatty acyl-CoA + glycerol-3-phosphate -> CoA + lysophosphatidic acid
Inhibitors (-): N-ethylmaleimide
Source tissue: brown adipose tissue; liver
Application: medicine (elucidation of the metabolic pathways of triacylglycerol is critical to the understanding of chronic metabolic disorders such as obesity, cardiovascular disease and diabetes)

Harada, N.; Hara, S.; Yoshida, M.; Zenitani, T.; Mawatari, K.; Nakano, M.; Takahashi, A.; Hosaka, T.; Yoshimoto, K.; Nakaya, Y. Molecular cloning of a murine glycerol-3-phosphate acyltransferase-like protein 1 (xGPAT1) (2007), Mol. Cell. Biochem., 297, 41-51.
Organisms: Mus musculus
Natural substrates and products: acyl-CoA + sn-glycerol 3-phosphate -> CoA + 1-acyl-sn-glycerol 3-phosphate
Substrates and products: fatty acyl-CoA + glycerol-3-phosphate -> CoA + lysophosphatidic acid; palmitoyl-CoA + glycerol-3-phosphate -> CoA + 1-palmitoyl-sn-glycerol 3-phosphate (activity assay)
Localisation: membrane
Source tissue: 3T3-L1 cell (pre- and post-adipocytes); brown adipose tissue; heart; kidney; liver; mIMCD3 cell (inner medullary collecting duct 3 cell); spleen; white adipose tissue
Molecular weight: 89100 Da (estimated molecular mass, verified by SDS-PAGE and Western blot analysis)
pH optimum: 7.4 (activity assay)
Temperature optimum: 20 °C (activity assay at room temperature)
Cloning: the PCR product is subcloned with the TOPO TA Cloning Kit and sequenced, the vectors pCR2.1-TOPO and pcDNA3.1/Myc-His+ are used, the xGPAT-myc construct is used for transfection of CHO-K1 cells

Sui, N.; Li, M.; Liu, X.; Wang, N.; Fang, W.; Meng, Q. Response of xanthophyll cycle and chloroplastic antioxidant enzymes to chilling stress in tomato over-expressing glycerol-3-phosphate acyltransferase gene (2007), Photosynthetica, 45, 447-454.
Organisms: Solanum lycopersicum
Natural substrates and products: acyl-CoA + sn-glycerol 3-phosphate -> CoA + 1-acyl-sn-glycerol 3-phosphate
Substrates and products: fatty acyl-CoA + glycerol-3-phosphate -> CoA + lysophosphatidic acid
Localisation: chloroplast
Source tissue: leaf
Cloning: into the pBI121 vector for introducing the construct into Agrobacterium tumefaciens for subsequent transformation of tomato plants

Sui, N.; Li, M.; Shu, D.; Zhao, S.; Meng, Q. Antisense-mediated depletion of tomato chloroplast glycerol-3-phosphate acyltransferase affects male fertility and increases thermal tolerance (2007), Physiol. Plant., 130, 301-314.
Organisms: Solanum lycopersicum
Natural substrates and products: acyl-CoA + sn-glycerol 3-phosphate -> CoA + 1-acyl-sn-glycerol 3-phosphate
Substrates and products: acyl-[acyl-carrier protein] + glycerol-3-phosphate -> [acyl-carrier protein] + lysophosphatidic acid; oleic acid-[acyl-carrier protein] + glycerol-3-phosphate -> ? (GPAT from chilling-resistant plants prefer 18:1-[acyl-carrier protein], oleic acid, to 16:0-[acyl-carrier protein], palmitic acid, as a substrate); palmitoyl-[acyl-carrier protein] + glycerol-3-phosphate -> [acyl-carrier protein] + 1-palmitoyl-sn-glycerol 3-phosphate
Inhibitors (-): antisense LeGPAT is introduced to inhibit the expression of LeGPAT
Localisation: chloroplast
Source tissue: leaf
Cloning: into the pMD-18T vector for sequencing and subcloned into the pBI121 vector for introducing the construct into Agrobacterium tumefaciens for subsequent transformation of tomato plants

Sui, N.; Li, M.; Zhao, S.J.; Li, F.; Liang, H.; Meng, Q.W. Overexpression of glycerol-3-phosphate acyltransferase gene improves chilling tolerance in tomato (2007), Planta, 226, 1097-1108.
Organisms: Solanum lycopersicum
Natural substrates and products: acyl-CoA + sn-glycerol 3-phosphate -> CoA + 1-acyl-sn-glycerol 3-phosphate
Substrates and products: fatty acyl-CoA + glycerol-3-phosphate -> CoA + lysophosphatidic acid
Localisation: chloroplast; protoplast (cowpea mesophyll protoplast)
Source tissue: fruit; leaf; petal; root; stem
Molecular weight: 48000 Da (determined by SDS-PAGE and Western Blot analysis)
Cloning: into the pMD-18T vector for sequencing, into the p35S-GFP vector for intracellular targeting, into the pET30a+ vector for expression in Escherichia coli BL21 cells, into the pBI121 vector for Agrobacterium-mediated transformation of tomato plants
Purification: using a nickel gelose gel FF column

Qiu, Q.; Liu, G.; Li, W.; Shi, Q.; Zhu, F.; Lu, G. Glycerol-3-phosphate acyltransferase 4 gene is involved in mouse spermatogenesis (2009), Acta Biochim. Biophys. Sin., 41, 668-676.
Organisms: Mus musculus
Function: physiological function (GC-1 spermatogonia cells show a marked increase in proliferation after transfection with GPAT4. Cell cycle analysis shows a decrease in the percentage of cells in the G0/G1 phase and an increase in the S phase. Thus, GPAT4 might play an important role in spermatogenesis, especially in mid-meiosis)
Source tissue: adipose tissue (expression detected by RT-PCR); liver (expression detected by RT-PCR); spermatid (GPAT4 is expressed in around spermatids but not elongated spermatids during later spermiogenesis); spermatocyte; testis (expression detected by RT-PCR: GPAT4 is strongly expressed in testis. First expression is detected in mice at 2 weeks postnatally. Expression is abundant from the third week, plateaus at week 5-6 and then maintains at a high level in the adult)

Enzyme: EC 2.3.1.15: glycerol-3-phosphate 1-O-acyltransferase.
Lewin 2004, Protein: 3 isozymes
Lewin 2004, Names used: glycerol-3-phosphate acyltransferase-1; mtGPAT2
Roy 2003, Protein: male Harlan Sprague-Dawley rats
Roy 2003, Names used: GAT; glycerophosphate acyltransferase; sn-glycerol-3-phosphate acyltransferase
Zufferey 2005, Protein: single gene, no isozymes
Zufferey 2005, Names used: GAT; glycerol-3-phosphate acyltransferase
Kump 2006, Protein: Gpam (P97564) (precursor)
Kump 2006, Names used: mtGPAT
Pellon-Maison 2006, Names used: glycerol-3-phosphate acyltransferase-1; mtGPAT1
Collison 2005, Protein: Gpam (P97564) (precursor)
Collison 2005, Names used: GPAT
Collison 2006, Protein: Gpam (P97564) (precursor)
Collison 2006, Names used: glycerol-3-phosphate-1 acyltransferase; mtGPAT
Linden 2006, Protein: Gpam (Q61586) (precursor)
Linden 2006, Names used: mtGPAT
Hammond 2005, Names used: glycerol-3-phosphate acyltransferase-1; mtGPAT1
Nagle 2007, Names used: acyl-CoA:glycerol-3-phosphate acyltransferase 1; Ad-GPAT1 (adenoviral GPAT1 construct); glycerol-sn-3-phosphate acyltransferase 1
Cao 2006, Names used: ER-associated GPAT [Mus musculus, Homo sapiens]; GPAT3 [Mus musculus, Homo sapiens]
Wang 2007, Names used: glycerol-3-phosphate acyltransferase; GPAT2
Aneja 2008, Protein: Gpam (P97564)
Aneja 2008, Names used: glycerol-3-phosphate acyltransferase; mtGPAT
Yazdi 2008, Names used: glycerol-3-phosphate acyltransferase-1; GPAT1
Pellon-Maison 2007, Protein: male wistar rat
Pellon-Maison 2007, Names used: glycerol-3-P acyltransferase 1; glycerol-3-phosphate acyltransferase-1; GPAT1
Lewin 2008, Names used: glycerol-3-phosphate acyltransferase-1; GPAT1
Hammond 2007, Names used: glycerol-3-phosphate acyltransferase-1
Chen 2008, Names used: AGPAT6; glycerol-3-phosphate acyltransferase; GPAT; GPAT4
Yan 2008, Protein: Q7XYH5 (sweet pepper)
Yan 2008, Names used: glycerol-3-phosphate acyltransferase; GPAT
Gimeno 2008, Names used: AGPAT6; AGPAT8; AGPAT9; glycerol-3-phosphate acyltransferase; GPAM; GPAT; GPAT1; GPAT2; GPAT3; GPAT4; LPAAT-theta; LPAAT-zeta; mtGPAT1; mtGPAT2; xGPAT1
Nagle 2008, Names used: AGPAT6; GPAT; GPAT4; sn-glycerol-3-phosphate acyltransferase
Harada 2007, Protein: Gpat2 (Q14DK4)
Harada 2007, Names used: glycerol-3-phosphate acyltransferase-like protein 1; xGPAT1; xGPAT1-v1; xGPAT1-v2
Sui 2007a, Protein: GPAT (Q1PA40)
Sui 2007a, Names used: glycerol-3-phosphate acyltransferase; LeGPAT
Sui 2007b, Protein: GPAT (Q1PA40) (Lycopersicon esculentum cv. Zhongshu 4)
Sui 2007b, Names used: chloroplast glycerol-3-phosphate acyltransferase
Sui 2007c, Protein: GPAT (Q1PA40) (Lycopersicon esculentum cv. Zhongshu 4)
Sui 2007c, Names used: glycerol-3-phosphate acyltransferase; LeGPAT
Qiu 2009, Protein: Gpat4 (Q8K2C8)
Qiu 2009, Names used: glycerol-3-phosphate acyltransferase 4; GPAT4